vik (ZFIN:ZDB-GENE-070117-2453)
GO-CAM causal activity model. Organism: Danio rerio.

Annotated activities:
- ZDB-GENE-070117-2453 acts causally upstream of or within central nervous system maturation [PMID 9007242]
- ZDB-GENE-070117-2453 acts causally upstream of or within ventricular system development [PMID 9007242]